Pathway: S-adenosyl-L-methionine biosynthesis
Organism: Thermosynechococcus vestitus (strain NIES-2133 / IAM M-273 / BP-1)

Class: Amino-acid biosynthesis

Sub-pathway: S-adenosyl-L-methionine from L-methionine
Step 1 of 1: S-adenosylmethionine synthase, gene metK (tll0978), UniProt Q8DK88, EC 2.5.1.6
  L-methionine + ATP + H2O = S-adenosyl-L-methionine + phosphate + diphosphate [RHEA:21080]
  Cofactors: Mg(2+), K(+)
  Location: Cytoplasm
  Evidence for the pathway: by sequence model
